Lrrfip2: innate immunity interactions
Curated in InnateDB. Organism: Mus musculus.

- Flii physically associates with Lrrfip2 (physical association). anti tag coimmunoprecipitation, epithelial cell, kidney cell line, PMID 23942110
- Nlrp3 and Pycard physically associate with Lrrfip2 (physical association). anti bait coimmunoprecipitation, peritoneal macrophage, peritoneum, PMID 23942110
- Nlrp3 and Pycard physically associate with Lrrfip2 (physical association). anti tag coimmunoprecipitation, epithelial cell, kidney cell line, PMID 23942110
- Nlrp3 physically associates with Lrrfip2 (physical association). anti tag coimmunoprecipitation, epithelial cell, kidney cell line, PMID 23942110
- Pycard physically associates with Lrrfip2 (physical association). anti tag coimmunoprecipitation, epithelial cell, kidney cell line, PMID 23942110